Thiamine
Salmo salar, Comparative Toxicogenomics Database, MeSH D013831

Effects on cell and tissue processes:
- [Glyphosate results in decreased regulation of cellular metabolic process] which results in increased abundance of Thiamine, in Hepatocytes (PMID 35429611)
